MNXR157770: Glycogen synthase ADPGlc 4 units

Reaction: Glycogen 4 units linear glucan (MNXM1093066) + 4 ADP (MNXM40333) = 4 ADP-alpha-D-glucose (MNXM1105977)
Not balanced or not checked.
Compounds:
- Glycogen 4 units linear glucan (MNXM1093066; biggM:glyg4n)
- ADP (MNXM40333; chebi:456216), C10H12N5O10P2, charge -3, SMILES NC1=NC=NC2=C1N=CN2[C@@H]1O[C@H](COP(=O)([O-])OP(=O)([O-])[O-])[C@@H](O)[C@H]1O
- ADP-alpha-D-glucose (MNXM1105977; chebi:57498), C16H23N5O15P2, charge -2, SMILES NC1=NC=NC2=C1N=CN2[C@@H]1O[C@H](COP(=O)([O-])OP(=O)([O-])O[C@H]2O[C@H](CO)[C@@H](O)[C@H](O)[C@H]2O)[C@@H](O)[C@H]1O

The same reaction in each source database:
- BiGG GLCS3_1 (Glycogen synthase ADPGlc 4 units): 4 ADP C10H12N5O10P2 + 4 H+ + Glycogen  4 units  linear glucan = 4 ADPglucose C16H23N5O15P2
